An enzyme

## Reaction
* palmitoyl-CoA + H2O = CoA + palmitate

## Reactions in KEGG
* Stearoyl-CoA + H2O <=> CoA + Octadecanoic acid (R08174)
* Eicosanoyl-CoA + H2O <=> CoA + Icosanoic acid (R08175)
* Oleoyl-CoA + H2O <=> CoA + (9Z)-Octadecenoic acid (R08176)
* Linoleoyl-CoA + H2O <=> CoA + Linoleate (R08177)
* (9Z,12Z,15Z)-Octadecatrienoyl-CoA + H2O <=> CoA + (9Z,12Z,15Z)-Octadecatrienoic acid (R08178)
* (5Z,8Z,11Z,14Z,17Z)-Icosapentaenoyl-CoA + H2O <=> CoA + (5Z,8Z,11Z,14Z,17Z)-Icosapentaenoic acid (R08179)
* (4Z,7Z,10Z,13Z,16Z,19Z)-Docosahexaenoyl-CoA + H2O <=> CoA + (4Z,7Z,10Z,13Z,16Z,19Z)-Docosahexaenoic acid (R08180)
* gamma-Linolenoyl-CoA + H2O <=> CoA + (6Z,9Z,12Z)-Octadecatrienoic acid (R08181)
* 8,11,14-Eicosatrienoyl-CoA + H2O <=> CoA + Dihomo-gamma-linolenate (R08182)
* Arachidonyl-CoA + H2O <=> CoA + Arachidonate (R08183)
* Long-chain acyl-CoA + H2O <=> Long-chain fatty acid + CoA (R09450)
* Palmitoyl-CoA + H2O <=> CoA + Hexadecanoic acid (R01274)

## Substrates
* palmitoyl-CoA; H2O

## Products
* CoA; palmitate

## Pathways
* Fatty acid elongation (map00062)
* Biosynthesis of unsaturated fatty acids (map01040)
* Metabolic pathways (map01100)
* Biosynthesis of secondary metabolites (map01110)

This enzyme is palmitoyl-CoA hydrolase.
EC 3.1.2.2
Class: Hydrolases > Acting on ester bonds > Thioester hydrolases
Systematic name: palmitoyl-CoA hydrolase
Also called: long-chain fatty-acyl-CoA hydrolase; palmitoyl coenzyme A hydrolase; palmitoyl thioesterase; palmitoyl coenzyme A hydrolase; palmitoyl-CoA deacylase; palmityl thioesterase; palmityl-CoA deacylase; fatty acyl thioesterase I; palmityl thioesterase I

## Comment
* Also hydrolyses CoA thioesters of other long-chain fatty acids.

## Orthologs
* acyl-coenzyme A thioesterase THEM4 (THEM4, CTMP, K16339): human THEM4
* acyl-coenzyme A thioesterase 7 (ACOT7, K17360): human ACOT7
* acyl-CoA thioesterase I (tesA, K10804): E. coli tesA
* acyl-coenzyme A thioesterase 1/2/4 (ACOT1_2_4, K01068): human ACOT2, ACOT7, ACOT4, ACOT1; budding yeast TES1; Arabidopsis AT1G01710, AT4G00520
* acyl-coenzyme A thioesterase MBLAC2 (MBLAC2, K28199): human MBLAC2
* bile acid-CoA:amino acid N-acyltransferase (BAAT, K00659): human BAAT
* acyl-coenzyme A thioesterase THEM5 (THEM5, K22554): human THEM5

## History
* EC 3.1.2.2 created 1961

## References
* Barnes EM Jr and Wakil SJ. Studies on the mechanism of fatty acid synthesis. XIX. Preparation and general properties of palmityl thioesterase. J Biol Chem 243:2955-62 (1968) PMID:4871199
* Berge RK and Farstad M. Long-chain fatty acyl-CoA hydrolase from rat liver mitochondria. Methods Enzymol 71 Pt C:234-42 (1981) PMID:6116156
* Miyazawa S et al. Induction of a novel long-chain acyl-CoA hydrolase in rat liver by administration of peroxisome proliferators. Eur J Biochem 117:425-30 (1981) PMID:6115749
* SRERE PA et al. Palmityl coenzyme A deacylase. Biochim Biophys Acta 33:313-9 (1959) PMID:13670899
* Yabusaki KK and Ballou CE. Long-chain fatty acyl-CoA thioesterases from Mycobacterium smegmatis. Methods Enzymol 71:242-246 (1981)
